Organism: Methanothermus fervidus (strain ATCC 43054 / DSM 2088 / JCM 10308 / V24 S)

Sub-pathway: methane from methyl-coenzyme M
Step 1 of 1: Methyl-coenzyme M reductase II subunit alpha, gene mrtA (Mfer_0734), UniProt Q49174, EC 2.8.4.1
  coenzyme B + methyl-coenzyme M => coenzyme M-coenzyme B heterodisulfide + methane [RHEA:12532]
  Cofactors: coenzyme F430
  Function: Component of the methyl-coenzyme M reductase (MCR) I that catalyzes the reductive cleavage of methyl-coenzyme M (CoM-S-CH3 or 2-(methylthio)ethanesulfonate) using coenzyme B (CoB or 7-mercaptoheptanoylthreonine phosphate) as reductant which results in the production of methane and the mixed heterodisulfide of CoB and CoM (CoM-S-S-CoB). This is the final step in methanogenesis.
  Evidence for the pathway: by similarity
Step 1 of 1: Methyl-coenzyme M reductase II subunit beta, gene mrtB (Mfer_0731), UniProt Q49171, EC 2.8.4.1
  coenzyme B + methyl-coenzyme M => coenzyme M-coenzyme B heterodisulfide + methane [RHEA:12532]
  Cofactors: coenzyme F430
  Function: Component of the methyl-coenzyme M reductase (MCR) I that catalyzes the reductive cleavage of methyl-coenzyme M (CoM-S-CH3 or 2-(methylthio)ethanesulfonate) using coenzyme B (CoB or 7-mercaptoheptanoylthreonine phosphate) as reductant which results in the production of methane and the mixed heterodisulfide of CoB and CoM (CoM-S-S-CoB). This is the final step in methanogenesis.
  Evidence for the pathway: by similarity
Step 1 of 1: Methyl-coenzyme M reductase II subunit gamma, gene mrtG (Mfer_0733), UniProt Q49173, EC 2.8.4.1
  coenzyme B + methyl-coenzyme M => coenzyme M-coenzyme B heterodisulfide + methane [RHEA:12532]
  Cofactors: coenzyme F430
  Function: Component of the methyl-coenzyme M reductase (MCR) I that catalyzes the reductive cleavage of methyl-coenzyme M (CoM-S-CH3 or 2-(methylthio)ethanesulfonate) using coenzyme B (CoB or 7-mercaptoheptanoylthreonine phosphate) as reductant which results in the production of methane and the mixed heterodisulfide of CoB and CoM (CoM-S-S-CoB). This is the final step in methanogenesis.
  Evidence for the pathway: by similarity

Pathway: methyl-coenzyme M reduction (one-carbon metabolism) in Methanothermus fervidus (strain ATCC 43054 / DSM 2088 / JCM 10308 / V24 S).
